Receptor: dpr7
Organism: Drosophila melanogaster

Ligands in cell-cell communication lists:
DIP-iota: listed by FlyPhoneDB2; other; high rank; annotation
DIP-kappa: listed by FlyPhoneDB2; other; high rank; annotation